MIR451B (Homo sapiens): relations recorded in Comparative Toxicogenomics Database

MIR451B is affected by chenodeoxycholic acid [PMID 27174168].